L-rhamnose degradation in Salmonella enteritidis PT4 (strain P125109)

Class: Carbohydrate degradation

Sub-pathway: glycerone phosphate from L-rhamnose
Step 1 of 3: L-rhamnose isomerase, gene rhaA (SEN3837), UniProt B5QWY2, EC 5.3.1.14
  L-rhamnopyranose = L-rhamnulose [RHEA:23160]
  Cofactors: Mn(2+)
  Location: Cytoplasm
  Evidence for the pathway: by sequence model
Step 2 of 3: Rhamnulokinase, gene rhaB (SEN3838), UniProt B5QWY3, EC 2.7.1.5
  L-rhamnulose + ATP = L-rhamnulose 1-phosphate + ADP + H(+) [RHEA:20117]
  Cofactors: Mg(2+)
  Function: Involved in the catabolism of L-rhamnose (6-deoxy-L-mannose). Catalyzes the transfer of the gamma-phosphate group from ATP to the 1-hydroxyl group of L-rhamnulose to yield L-rhamnulose 1-phosphate.
  Evidence for the pathway: by sequence model
Step 3 of 3: Rhamnulose-1-phosphate aldolase, gene rhaD (SEN3836), UniProt B5QWY1, EC 4.1.2.19
  L-rhamnulose 1-phosphate = (S)-lactaldehyde + dihydroxyacetone phosphate [RHEA:19689]
  Cofactors: Zn(2+)
  Location: Cytoplasm
  Evidence for the pathway: by sequence model
